Pathway figure: Proposed inhibitory feedback loop for MSC osteogenesis
Paper: Promotion of human mesenchymal stem cell osteogenesis by PI3-kinase/Akt signaling, and the influence of caveolin-1/cholesterol homeostasis. Natasha Baker, et al. Stem Cell Res Ther. 2015;6:238. PMC4667507, Fig. 7
Text mining of the figure suggests these Homo sapiens genes: PIK3R5, PIK3CD, AKT2, PIK3CA, PIK3R4, AKT3, PIK3CG, PIK3CB, AKT1, PIK3R6, PIK3R3

Caption: Proposed inhibitory feedback loop for MSC osteogenesis. We propose that phosphoinositide 3-kinase (PI3K)/Akt activation is a key signaling event required for the induction of osteogenesis in human bone marrow MSCs. As osteogenesis progresses, Cav-1 is upregulated as a negative feedback mechanism to suppress continued osteogenesis. PI3K/Akt signaling is one pathway that Cav-1 suppresses within caveolar membrane rafts to achieve this end, and as osteogenesis progresses more phosphorylated Akt (p-Akt) is translocated to this subcellular compartment
